# SNAPc (small nuclear RNA-activating protein) complex

Organism: Homo sapiens

## Subunits
snRNA-activating protein complex subunit 1 (SNAPC1, UniProt Q16533). Part of the SNAPc complex required for the transcription of both RNA polymerase II and III small-nuclear RNA genes. Binds to the proximal sequence element (PSE), a non-TATA-box basal promoter element common to these 2 types of genes. Recruits TBP and BRF2 to the U6 snRNA TATA box.
snRNA-activating protein complex subunit 2 (SNAPC2, UniProt Q13487). Part of the SNAPc complex required for the transcription of both RNA polymerase II and III small-nuclear RNA genes. Binds to the proximal sequence element (PSE), a non-TATA-box basal promoter element common to these 2 types of genes. Recruits TBP and BRF2 to the U6 snRNA TATA box.
snRNA-activating protein complex subunit 3 (SNAPC3, UniProt Q92966). Part of the SNAPc complex required for the transcription of both RNA polymerase II and III small-nuclear RNA genes. Binds to the proximal sequence element (PSE), a non-TATA-box basal promoter element common to these 2 types of genes. Recruits TBP and BRF2 to the U6 snRNA TATA box.
snRNA-activating protein complex subunit 4 (SNAPC4, UniProt Q5SXM2). Part of the SNAPc complex required for the transcription of both RNA polymerase II and III small-nuclear RNA genes. Binds to the proximal sequence element (PSE), a non-TATA-box basal promoter element common to these 2 types of genes. Recruits TBP and BRF2 to the U6 snRNA TATA box.
snRNA-activating protein complex subunit 5 (SNAPC5, UniProt O75971). Part of the SNAPc complex required for the transcription of both RNA polymerase II and III small-nuclear RNA genes. Binds to the proximal sequence element (PSE), a non-TATA-box basal promoter element common to these 2 types of genes. Recruits TBP and BRF2 to the U6 snRNA TATA box.